# 1-Phosphatidyl-D-myo-inositol
KEGG compound C01194
Also called: 1-Phosphatidyl-1D-myo-inositol; 1-Phosphatidyl-myo-inositol; Phosphatidyl-1D-myo-inositol; (3-Phosphatidyl)-1-D-inositol; 1,2-Diacyl-sn-glycero-3-phosphoinositol; Phosphatidylinositol

## Properties
- Formula: C11H17O13PR2

## Reactions
- CDP-diacylglycerol + myo-Inositol <=> CMP + 1-Phosphatidyl-D-myo-inositol (R01802, EC 2.7.8.11)
- UDP-N-acetyl-alpha-D-glucosamine + 1-Phosphatidyl-D-myo-inositol <=> UDP + N-Acetyl-D-glucosaminylphosphatidylinositol (R02654, EC 2.4.1.198)
- 1-Phosphatidyl-D-myo-inositol + H2O <=> Inositol 1-phosphate + 1,2-Diacyl-sn-glycerol (R03332, EC 3.1.4.11, 3.1.4.3)
- 1-Phosphatidyl-D-myo-inositol + H2O <=> 1-Acylglycerophosphoinositol + Carboxylate (R03360, EC 3.1.1.52)
- ATP + 1-Phosphatidyl-D-myo-inositol <=> ADP + 1-Phosphatidyl-1D-myo-inositol 4-phosphate (R03361, EC 2.7.1.67)
- ATP + 1-Phosphatidyl-D-myo-inositol <=> ADP + 1-Phosphatidyl-1D-myo-inositol 3-phosphate (R03362, EC 2.7.1.137, 2.7.1.154)
- 1-Phosphatidyl-1D-myo-inositol 3-phosphate + H2O <=> 1-Phosphatidyl-D-myo-inositol + Orthophosphate (R03363, EC 3.1.3.64, 3.1.3.67)
- 1-Phosphatidyl-D-myo-inositol <=> D-myo-Inositol 1,2-cyclic phosphate + 1,2-Diacyl-sn-glycerol (R03364, EC 4.6.1.13)
- UDP-N-acetyl-D-glucosamine + 1-Phosphatidyl-D-myo-inositol <=> UDP + G00143 (R05916, EC 2.4.1.198)
- Acyl-CoA + 1-Acylglycerophosphoinositol <=> CoA + 1-Phosphatidyl-D-myo-inositol (R09034, EC 2.3.1.-)
- ATP + 1-Phosphatidyl-D-myo-inositol <=> ADP + 1-Phosphatidyl-1D-myo-inositol 5-phosphate (R10951, EC 2.7.1.150)
- 1-Phosphatidyl-1D-myo-inositol 4-phosphate + H2O <=> 1-Phosphatidyl-D-myo-inositol + Orthophosphate (R11680, EC 3.1.3.-)
- GDP-mannose + 1-Phosphatidyl-D-myo-inositol <=> GDP + 2-O-(alpha-D-Mannosyl)-1-phosphatidyl-1D-myo-inositol (R11702, EC 2.4.1.345)
- GDP-D-mannose + 1-Phosphatidyl-D-myo-inositol <=> GDP + Phosphatidyl-myo-inositol monomannoside (R12038, EC 2.4.1.345)
- 1-Phosphatidyl-D-myo-inositol + H2O <=> 2-Acyl-sn-glycero-3-phospho-1D-myo-inositol + Fatty acid (R12795, EC 3.1.1.118)

## Pathways
- Inositol phosphate metabolism (map00562)
- Glycosylphosphatidylinositol (GPI)-anchor biosynthesis (map00563)
- Glycerophospholipid metabolism (map00564)
- Lipoarabinomannan (LAM) biosynthesis (map00571)
- Metabolic pathways (map01100)
- Phosphatidylinositol signaling system (map04070)
- Autophagy - other (map04136)
- Autophagy - yeast (map04138)
- Autophagy - animal (map04140)
- Salmonella infection (map05132)
- Tuberculosis (map05152)

## Modules
- GPI-anchor biosynthesis, core oligosaccharide (M00065)
- Inositol phosphate metabolism, PI=> PIP2 => Ins(1,4,5)P3 => Ins(1,3,4,5)P4 (M00130)

## Networks
- GPI-anchor biosynthesis (nt06018)
- Autophagy (nt06532)

## Classification
- Compounds with biological roles > Lipids > Phospholipids > Glycerophospholipids
- Lipids > GP  Glycerophospholipids > GP06 Glycerophosphoinositols > GP0601 Diacylglycerophosphoinositols
- Anatomical Therapeutic Chemical (ATC) classification > A ALIMENTARY TRACT AND METABOLISM > A05 BILE AND LIVER THERAPY > A05B LIVER THERAPY, LIPOTROPICS > A05BA Liver therapy > A05BA10 Phospholipids

## Comment
- Generic compound in reaction hierarchy
- ATC code: A05BA10

## Cross-references
- PubChem: 4419
